B4GALNT1 (Homo sapiens): relations recorded in HumanCyc
These relations were computed from reaction records, so a cited paper may support only one of the underlying steps.

B4GALNT1 catalyses a step that follows the step catalysed by GALE [PMID 1601877, 1606358, 7961890, 15175331].
B4GALNT1 catalyses a step that precedes the step catalysed by NME1 [PMID 1601877, 1606358, 7961890, 9924799]; NME2 [PMID 1601877, 1606358, 7961890, 9924799]; NME2P1 [PMID 1601877, 1606358, 7961890]; NME3 [PMID 1601877, 1606358, 7961890]; NME4 [PMID 1601877, 1606358, 7961890, 9098850]; NME5 [PMID 1601877, 1606358, 7961890]; NME6 [PMID 1601877, 1606358, 7961890]; NME7 [PMID 1601877, 1606358, 7961890]; RRM1 [PMID 1601877, 1606358, 7961890, 16376858]; RRM2 [PMID 1601877, 1606358, 7961890, 16376858]; RRM2B [PMID 1601877, 1606358, 7961890].